Setileuton (USAN/INN)
KEGG drug D09667

## Properties
- Formula: C22H17F4N3O4
- Exact mass: 463.1155
- Mol weight: 463.38

## Efficacy
- Antiasthmatic, Arachidonate 5-lipoxygenase inhibitor

## Targets
- ALOX5

## Pathways of the targets
- Arachidonic acid metabolism (hsa00590)

## Classification
- Target-based classification of drugs > Enzymes > Oxidoreductases (EC1) > Dioxygenases > ALOX5

## Comment
- Treatment of asthma

## Cross-references
- CAS: 910656-27-8
- PubChem: 124490407
- LigandBox: D09667
